MNXR119127: reaction in the MetaNetX namespace

Reaction: acetyl-CoA + CMP-5'-(N-hydroxy-3-aminopropyl)phosphonate = CMP-5'-(N-acetyl-N-hydroxy-3-aminopropyl)phosphonate + CoA
Mass and charge balanced.
Compounds:
- acetyl-CoA (MNXM1104266; chebi:57288), C23H34N7O17P3S, charge -4, SMILES CC(=O)SCCNC(=O)CCNC(=O)[C@H](O)C(C)(C)COP(=O)([O-])OP(=O)([O-])OC[C@H]1O[C@@H](N2C=NC3=C2N=CN=C3N)[C@H](O)[C@@H]1OP(=O)([O-])[O-]
- CMP-5'-(N-hydroxy-3-aminopropyl)phosphonate (MNXM148162; chebi:229207), C12H20N4O11P2, charge -2, SMILES NC1=NC(=O)N([C@@H]2O[C@H](COP(=O)([O-])OP(=O)([O-])CCCNO)[C@@H](O)[C@H]2O)C=C1
- CMP-5'-(N-acetyl-N-hydroxy-3-aminopropyl)phosphonate (MNXM148160; chebi:229208), C14H22N4O12P2, charge -2, SMILES CC(=O)N(O)CCCP(=O)([O-])OP(=O)([O-])OC[C@H]1O[C@@H](N2C=CC(N)=NC2=O)[C@H](O)[C@@H]1O
- CoA (MNXM727276; chebi:57287), C21H32N7O16P3S, charge -4, SMILES CC(C)(COP(=O)([O-])OP(=O)([O-])OC[C@H]1O[C@@H](N2C=NC3=C2N=CN=C3N)[C@H](O)[C@@H]1OP(=O)([O-])[O-])[C@@H](O)C(=O)NCCC(=O)NCCS
EC numbers: 2.3.1

The same reaction in each source database:
- MetaCyc RXN-15080: CMP-5'-N-hydroxy-3-(aminopropyl)phosphonate + acetyl-CoA => CMP-5'-3-(N-acetyl-N-hydroxy)aminopropylphosphonate + coenzyme A
- Rhea 78495: CMP-5'-(N-hydroxy-3-aminopropyl)phosphonate + acetyl-CoA = CMP-5'-(N-acetyl-N-hydroxy-3-aminopropyl)phosphonate + CoA
- ModelSEED rxn45046: Acetyl-CoA + CMP-5'-N-hydroxy-3-(aminopropyl)phosphonate = CoA + CMP-5'-3-(N-acetyl-N-hydroxy)aminopropylphosphonate
